MNXR167273: reaction in the MetaNetX namespace

Reaction: (9Z)-octadecenoyl-CoA + 1-(9Z,12Z)-octadecadienoyl-sn-glycero-3-phosphate = 1-(9Z,12Z)-octadecadienoyl-2-(9Z)-octadecenoyl-sn-glycero-3-phosphate + CoA
Mass and charge balanced.

The same reaction in each source database:
- Rhea 37135: 1-(9Z,12Z)-octadecadienoyl-sn-glycero-3-phosphate + (9Z)-octadecenoyl-CoA = 1-(9Z,12Z)-octadecadienoyl-2-(9Z)-octadecenoyl-sn-glycero-3-phosphate + CoA
